EC 5.4.4.6: 9,12-octadecadienoate 8-hydroperoxide 8S-isomerase (BRENDA)
Reaction: (8R,9Z,12Z)-8-hydroperoxyoctadeca-9,12-dienoate = (7S,8S,9Z,12Z)-7,8-dihydroxyoctadeca-9,12-dienoate
Class: Isomerases > Intramolecular transferases > Transferring hydroxy groups
Synonyms: 7,8-LDS, 7,8-linoleate diol synthase
KEGG pathways: Linoleic acid metabolism

Protein:
- Gaeumannomyces graminis, Gaeumannomyces graminis var.graminis [Brodowsky 1992, Brodowsky 1994, Su 1995, Hamberg 1994, Oliw 1999]
- A0A0S2SWE4 (i.e. Colletotrichum gloeosporioides); Colletotrichum gloeosporioides, Colletotrichum gloeosporioides KACC 40961 [Seo 2016a, Seo 2016b]
- Q9UUS2; Gaeumannomyces graminis, Gaeumannomyces graminis var. graminis, Gaeumannomyces graminis var. avenae [Su 1998, Hörnsten 1999, Garscha 2008a, Garscha 2008b]

Natural substrates and products:
- (8R,9Z,12Z)-8-hydroperoxy-10,12-octadecadienoate -> (7S,8S,9Z,12Z)-7,8-dihydroxyoctadeca-9,12-dienoate; Gaeumannomyces graminis, Gaeumannomyces graminis var.graminis [Brodowsky 1994, Su 1995, Hamberg 1994, Oliw 1999]
- (8R,9Z,12Z)-8-hydroperoxy-9,12-octadecadienoate -> (7S,8S,9Z,12Z)-7,8-dihydroxy-9,12-octadecadienoate; Gaeumannomyces graminis, Gaeumannomyces graminis var. graminis, Gaeumannomyces graminis var.graminis, Gaeumannomyces graminis var. avenae [Su 1998, Brodowsky 1992, Hamberg 1994, Garscha 2008a, Garscha 2008b]
- (8R,9Z,12Z)-8-hydroperoxyoctadeca-9,12-dienoate <=> (7S,8S,9Z,12Z)-7,8-dihydroxyoctadeca-9,12-dienoate; Colletotrichum gloeosporioides [Seo 2016a, Seo 2016b]

Substrates and products:
- the bifunctional enzyme converts linoleic acid to a product, identified as (9Z,12Z)-7,8-dihydroxyoctadeca-9,12-dienoic acid (7,8-DiHODE) by liquid chromatography-mass spectrometry/mass spectrometry (LC-MS/MS) and nuclear magnetic resonance (NMR) spectroscopy. The specific activity and catalytic efficiency (kcat/Km) of 7,8-diol synthase for the conversion of fatty acid to dihydroxy fatty acid follows the descending order linoleic acid, alpha-linolenic acid, and oleic acid, indicating that the enzyme is a 7,8-linoleate diol synthase (7,8-LDS). The reaction via (9Z,12Z)-8-hydroperoxyoctadeca-9,12-dienoic acid (8-HPODE) as an intermediate and the accumulation of 8-HPODE is due to a higher 8-dioxygenase activity in the N-terminal domain than hydroperoxide isomerase activity in the C-terminal domain, EC 5.4.4.6. 8-HPODE is subsequently isomerized to (7S,8S,9Z,12Z)-dihydroxyoctadeca-9,12-dienoic acid (7,8-DiHODE) or (5S,8R,9Z,12Z)-dihydroxyoctadeca-9,12-dienoic acid (5,8-DiHODE) by the C-terminal hydroperoxide isomerase domain of diol synthase; Colletotrichum gloeosporioides [Seo 2016b]
- the bifunctional enzyme converts linoleic acid to a product, identified as (9Z,12Z)7,8-dihydroxyoctadeca-9,12-dienoic acid (7,8-DiHODE) by liquid chromatography-mass spectrometry/mass spectrometry (LC-MS/MS) and nuclear magnetic resonance (NMR) spectroscopy. The specific activity and catalytic efficiency (kcat/Km) of 7,8-diol synthase for the conversion of fatty acid to dihydroxy fatty acid follows the descending order linoleic acid, alpha-linolenic acid, oleic acid, and palmitoleic acid, indicating that the enzyme is a 7,8-linoleate diol synthase (7,8-LDS). Substrate specificity, overview. The reaction via 8-hydroperoxy-9,12(Z,Z)-octadecadienoic acid (8-HPODE) as an intermediate and the accumulation of 8-HPODE is due to a higher 8-dioxygenase activity in the N-terminal domain than hydroperoxide isomerase activity in the C-terminal domain, EC 5.4.4.6. 8-HPODE is subsequently isomerized to (7S,8S,9Z,12Z)-dihydroxyoctadeca-9,12-dienoic acid (7,8-DiHODE) or (5S,8R,9Z,12Z)-dihydroxyoctadeca-9,12-dienoic acid (5,8-DiHODE) by the C-terminal hydroperoxide isomerase domain of diol synthase. No activity with conjugated linoleic acid, docosapentaenoic acid, and docosahexaenoic acid, and no isomerase activity and no whole enzyme acitivity, but dioxygenase activity with eicosenoic acid, eicosadienoic acid, dihomo-gamma-linolenic acid, and arachidonic acid; Colletotrichum gloeosporioides [Seo 2016a]
- (8R,9Z,12Z)-8-hydroperoxy-9,12-octadecadienoate -> (7S,8S,9Z,12Z)-7,8-dihydroxy-9,12-octadecadienoate (bifunctional enzyme with linoleic acid (8R)-dioxygenase and hydroperoxide isomerase activities. The enzyme abstracts the 8-pro-S hydrogen from linoleic acid, which is followed by antarafacial insertion of molecular oxygen at C-8 to generate 8R-hydroperoxylinoleate. The latter is then isomerized to (7S,8S,9Z,12Z)-5,8-dihydroxy-9,12-octadecadienoate by elimination of the 7-pro-S hydrogen and intramolecular suprafacial insertion of an oxygen atom from the hydroperoxide group); Gaeumannomyces graminis, Gaeumannomyces graminis var. graminis [Su 1998]
- (8R,9Z,12Z)-8-hydroperoxy-9,12-octadecadienoate -> (7S,8S,9Z,12Z)-7,8-dihydroxy-9,12-octadecadienoate (bifunctional enzyme with linoleic acid 8R-dioxygenase and hydroperoxide isomerase activities. The enzyme abstracts the 8-pro-S hydrogen from linoleic acid, which is followed by antarafacial insertion of molecular oxygen at C-8 to generate 8R-hydroperoxylinoleate. The latter is then isomerized to (7S,8S,9Z,12Z)-5,8-dihydroxy-9,12-octadecadienoate by elimination of the 7-pro-S hydrogen and intramolecular suprafacial insertion of an oxygen atom from the hydroperoxide group); Gaeumannomyces graminis [Su 1998]
- (8R,9Z,12Z)-8-hydroperoxy-9,12-octadecadienoate -> (7S,8S,9Z,12Z)-7,8-dihydroxy-9,12-octadecadienoate (expression in Pichia pastoris changes the position and stereospecificity of a hydroperoxide isomerase (the recombinant enzyme forms 5,8(R)-dihydroxylinoleic acid (60% 5S) and 8(R),13-dihydroxyoctadeca-(9E,11E)-dienoic acid) possibly due to N- or O-linked mannosides in the vicinity of the heme group, whereas the (8R)-dioxygenase activity is identical with native 7,8-linoleate diol synthase); Gaeumannomyces graminis, Gaeumannomyces graminis var. avenae [Garscha 2008a]
- (8R,9Z,12Z)-8-hydroperoxy-9,12-octadecadienoate -> (7S,8S,9Z,12Z)-7,8-dihydroxyoctadeca-9,12-dienoate (conversion of (8R)-hydroperoxylinoleic acid into (7S,8S)-dihydroxylinoleic acid by stereospecific elimination of the pro-S hydrogen from C-7 and intramolecular suprafacial insertion of oxygen at C-7); Gaeumannomyces graminis [Hamberg 1994]
- (8R,9Z,12Z)-8-hydroperoxyoctadeca-9,12-dienoate <=> (7S,8S,9Z,12Z)-7,8-dihydroxyoctadeca-9,12-dienoate (isomerase reaction of the C-terminal domain); Colletotrichum gloeosporioides [Seo 2016b]
- (9Z)-8-hydroperoxyoctadeca-9-enoic acid <=> (9Z)-7,8-dihydroxyoctadeca-9-enoic acid (isomerase reaction of the C-terminal domain); Colletotrichum gloeosporioides [Seo 2016b]
- (9Z,12Z,15Z)-8-hydroperoxyoctadeca-9,12,15-trienoic acid <=> (9Z,12Z,15Z)-7,8-dihydroxyoctadeca-9,12,15-trienoic acid (isomerase reaction of the C-terminal domain); Colletotrichum gloeosporioides [Seo 2016b]
- alpha-linolenate + O2 -> (9Z,12Z,15Z)-7,8-dihydroperoxyoctadeca-9,12,15-trienoic acid (via (9Z,12Z,15Z)-8-hydroperoxyoctadeca-9,12,15-trienoic acid, best substrate with respect to whole enzyme activity); Colletotrichum gloeosporioides [Seo 2016a]
- alpha-linolenate + O2 -> (9Z,12Z,15Z)-7,8-dihydroperoxyoctadeca-9,12,15-trienoic acid (via (9Z,12Z,15Z)-8-hydroperoxyoctadeca-9,12,15-trienoic acid, whole enzyme reaction); Colletotrichum gloeosporioides [Seo 2016b]
- linoleate <=> (7S,8S,9Z,12Z)-7,8-dihydroxyoctadeca-9,12-dienoate (via (8R,9Z,12Z)-8-hydroperoxyoctadeca-9,12-dienoate, whole enzyme reaction, best substrate); Colletotrichum gloeosporioides [Seo 2016b]
- oleate + O2 -> (9Z)-7,8-dihydroxyoctadeca-9-enoic acid (via (9Z)-8-hydroperoxyoctadeca-9-enoic acid); Colletotrichum gloeosporioides [Seo 2016a]
- oleate + O2 -> (9Z)-7,8-dihydroxyoctadeca-9-enoic acid (via (9Z)-8-hydroperoxyoctadeca-9-enoic acid, whole enzyme reaction); Colletotrichum gloeosporioides [Seo 2016b]
- palmitoleate + O2 -> (9Z)-5,8-dihydroxyhexadeca-9-enoic acid (via (9Z)-8-dihydroperoxyhexadeca-9-enoate); Colletotrichum gloeosporioides [Seo 2016a]

Cofactors:
- heme; Gaeumannomyces graminis [Garscha 2008b]
- heme (ferric hemeprotein); Gaeumannomyces graminis [Su 1998]
- heme (hemoptotein); Gaeumannomyces graminis [Oliw 1999]

Metals and ions:
- heme (ferric hemeprotein. The proximal heme ligand of linoleate diol synthase is tentatively identified as His379 and the important tyrosine for catalysis as residue376 (apparent consensus EFNXXXYXWH). The distal heme ligand is tentatively identified as His203 (apparent consensus THXXFXT)); Gaeumannomyces graminis [Hörnsten 1999]

Activators (+):
- CHAPS (0.5 mM, augments enzyme activity); Gaeumannomyces graminis [Oliw 1999]
- DMSO (activates the whole enzyme activity); Colletotrichum gloeosporioides [Seo 2016b]
- Tween 20 (0.04%, augments enzyme activity); Gaeumannomyces graminis [Oliw 1999]

Inhibitors (-):
- catalysis declines due to suicide inactivation; catalysis declines due to suicide inactivation. Following column chromatography, e.g. ion exchange or zinc-affinity chromatography, hydroperoxide isomerase activity is often decreased and sometimes even undetectable by TLC, whereas 8-dioxygenase activity is always present. However, storage of the enzyme for a few days on ice often restores the hydroperoxide isomerase and appeares to increase the LDS activity as well; Gaeumannomyces graminis [Su 1998]
- diethyldicarbonate; Gaeumannomyces graminis [Oliw 1999]
- Tetranitromethane (0.4 mM, 50% inhibition); Gaeumannomyces graminis [Oliw 1999]

KM:
- 0.0223 mM for alpha-linolenate (recombinant enzyme, whole enzyme activity, pH 6.5, 40°C); Colletotrichum gloeosporioides [Seo 2016a]
- 0.0333 mM for oleate (recombinant enzyme, whole enzyme activity, pH 6.5, 40°C); Colletotrichum gloeosporioides [Seo 2016a]
- 0.0371 mM for (8R,9Z,12Z)-8-hydroperoxyoctadeca-9,12-dienoate (recombinant enzyme, whole enzyme activity, pH 6.5, 40°C); Colletotrichum gloeosporioides [Seo 2016a]
- 0.048 mM for palmitoleate (recombinant enzyme, whole enzyme activity, pH 6.5, 40°C); Colletotrichum gloeosporioides [Seo 2016a]

kcat:
- 10.5 s-1 for (8R,9Z,12Z)-8-hydroperoxyoctadeca-9,12-dienoate (recombinant enzyme, whole enzyme activity, pH 6.5, 40°C); Colletotrichum gloeosporioides [Seo 2016a]
- 4.86 s-1 for palmitoleate (recombinant enzyme, whole enzyme activity, pH 6.5, 40°C); Colletotrichum gloeosporioides [Seo 2016a]
- 5.62 s-1 for oleate (recombinant enzyme, whole enzyme activity, pH 6.5, 40°C); Colletotrichum gloeosporioides [Seo 2016a]
- 6.58 s-1 for alpha-linolenate (recombinant enzyme, whole enzyme activity, pH 6.5, 40°C); Colletotrichum gloeosporioides [Seo 2016a]

kcat/KM:
- 14.41 mM-1 s-1 for oleate (recombinant enzyme, whole enzyme activity, pH 6.5, 40°C); Colletotrichum gloeosporioides [Seo 2016a]
- 23.45 mM-1 s-1 for (8R,9Z,12Z)-8-hydroperoxyoctadeca-9,12-dienoate (recombinant enzyme, whole enzyme activity, pH 6.5, 40°C); Colletotrichum gloeosporioides [Seo 2016a]
- 33.62 mM-1 s-1 for alpha-linolenate (recombinant enzyme, whole enzyme activity, pH 6.5, 40°C); Colletotrichum gloeosporioides [Seo 2016a]
- 8.125 mM-1 s-1 for palmitoleate (recombinant enzyme, whole enzyme activity, pH 6.5, 40°C); Colletotrichum gloeosporioides [Seo 2016a]

Specific activity:
- 0.39 µmol/min/mg (purified recombinant enzyme, whole enzyme activity, substrate palmitoleate, pH 6.5, 40°C); Colletotrichum gloeosporioides [Seo 2016a]
- 0.48 µmol/min/mg (purified recombinant enzyme, whole enzyme activity, substrate oleate, pH 6.5, 40°C); Colletotrichum gloeosporioides [Seo 2016a]
- 0.75 µmol/min/mg (purified recombinant enzyme, whole enzyme activity, substrate alpha-linolenate, pH 6.5, 40°C); Colletotrichum gloeosporioides [Seo 2016a]
- 0.87 µmol/min/mg (purified recombinant enzyme, whole enzyme activity, substrate (8R,9Z,12Z)-8-hydroperoxyoctadeca-9,12-dienoate, pH 6.5, 40°C); Colletotrichum gloeosporioides [Seo 2016a]

Source tissue:
- mycelium; Gaeumannomyces graminis, Colletotrichum gloeosporioides [Su 1998, Brodowsky 1994, Oliw 1999, Seo 2016a, Seo 2016b]

Post-translational modification:
- glycoprotein (7,8-LDS contains five tentative N-linked glycosylation sites, one of which has high probability of glycosylation. This N-glycosylation site, Asn216, is located near the distal heme-binding region along with tentative sites for O-linked glycosylation. Asn216Gln shows no detectable enzyme activity, although expression of Asn216Gln is confirmed by Western blot analysis. alpha-Mannosidase treatment does not change the 8R-dioxygenase activity but abolishes the hydroperoxide isomerase activity. Proper N- and O-linked glycosylation could be important for the hydroperoxide isomerase. Expression of 7,8-LDS in insect cells yields recombinant 7,8-LDS with the native hydroperoxide isomerase activity); Gaeumannomyces graminis [Garscha 2008a]

Variants:
- comparison of substrate specificities of wild-type and mutant enzymes, overview; Colletotrichum gloeosporioides [Seo 2016a]
- reaction conditions for the production of (7S,8S,9Z,12Z)-dihydroxyoctadeca-9,12-dienoic acid from linoleic acid by recombinant Escherichia coli expressing 7,8-linoleate diol synthase from Glomerella cingulata are optimized using response surface methodology, overview. The optimal reaction conditions are pH 7.0, 18.6°C, 10.8% v/v dimethyl sulfoxide, 44.9 g/l cells, and 14.3 g/l linoleic acid, with agitation at 256 rpm. Under these conditions, recombinant cells produce 7,8-dihydroxy unsaturated fatty acids in the range of 7.0-9.8 g/l from 14.3 g/l linoleic acid, 14.3 g/l oleic acid, and plant oil hydrolysates such as waste oil and olive oil containing 14.3 g/l linoleic acid or oleic acid. Comparisons of quantitative production of dihydroxy unsaturated fatty acids by microorganisms; Colletotrichum gloeosporioides [Seo 2016b]
- treatment with alpha-mannosidase to shorten N- and O-linked mannosides inhibis the hydroperoxide isomerase but not the 8(R)-dioxygenase; Gaeumannomyces graminis [Garscha 2008a]
- A891G (site-directed mutagenesis); Colletotrichum gloeosporioides [Seo 2016a]
- C1038S (site-directed mutagenesis); Colletotrichum gloeosporioides [Seo 2016a]
- H1036A (site-directed mutagenesis); Colletotrichum gloeosporioides [Seo 2016a]
- H1036A/C1038S (site-directed mutagenesis); Colletotrichum gloeosporioides [Seo 2016a]
- H203Q (weak activity); Gaeumannomyces graminis [Garscha 2008b]
- H379Q (inactive mutant enzyme); Gaeumannomyces graminis [Garscha 2008a, Garscha 2008b]
- K540L (inactive mutant enzyme); Gaeumannomyces graminis [Garscha 2008b]
- K540Q (inactive mutant enzyme); Gaeumannomyces graminis [Garscha 2008b]
- K540R (inactive mutant enzyme); Gaeumannomyces graminis [Garscha 2008b]
- N216Q (inactive mutant enzyme); Gaeumannomyces graminis [Garscha 2008a]
- N895D (site-directed mutagenesis); Colletotrichum gloeosporioides [Seo 2016a]
- N895L (site-directed mutagenesis); Colletotrichum gloeosporioides [Seo 2016a]
- N895Q (site-directed mutagenesis); Colletotrichum gloeosporioides [Seo 2016a]
- Q898E (site-directed mutagenesis); Colletotrichum gloeosporioides [Seo 2016a]
- Q898L (site-directed mutagenesis); Colletotrichum gloeosporioides [Seo 2016a]
- Y329F (weak activity); Gaeumannomyces graminis [Garscha 2008b]
- Y329L (inactive mutant enzyme); Gaeumannomyces graminis [Garscha 2008b]
- Y376F (inactive mutant enzyme); Gaeumannomyces graminis [Garscha 2008b]
- Y378F (inactive mutant enzyme); Gaeumannomyces graminis [Garscha 2008b]
- Y378S (inactive mutant enzyme); Gaeumannomyces graminis [Garscha 2008b]
- Y380F (site-directed mutagenesis); Colletotrichum gloeosporioides [Seo 2016a]
- Y531F (inactive mutant enzyme); Gaeumannomyces graminis [Garscha 2008b]

Subunits:
- the enzyme diol synthase is a fusion protein, consisting of an N-terminal dioxygenase domain and a C-terminal cytochrome P450/hydroperoxide isomerase domain; Colletotrichum gloeosporioides [Seo 2016a]
- homotetramer (4 * 127000, recombinant His-tagged enzyme, SDS-PAGE, 4 * 127413, sequence calculation); Colletotrichum gloeosporioides [Seo 2016a]
- tetramer (4 * 108000, calculation from sequence); Gaeumannomyces graminis [Hörnsten 1999]
- tetramer (4 * 130000, SDS-PAGE); Gaeumannomyces graminis [Oliw 1999]

Molecular weight:
- 108000 Da (4 * 108000, calculation from sequence); Gaeumannomyces graminis [Hörnsten 1999]
- 130000 Da (4 * 130000, SDS-PAGE); Gaeumannomyces graminis [Oliw 1999]
- 510000 Da (recombinant enzyme, gel filtration); Colletotrichum gloeosporioides [Seo 2016a]

pH optimum:
- the maximum activity for the conversion of linoleic acid to (9Z,12Z)-8-hydroperoxyoctadeca-9,12-dienoic acid (8-HPODE) by 8-dioxygenase in the N-terminal domain of 7,8-LDS is observed at pH 7.0 and 20°C, whereas that for the conversion of linoleic acid to (9Z,12Z)-7,8-dihydroxyoctadeca-9,12-dienoic acid (7,8-DiHODE) by the whole enzyme is observed at pH 6.5 and 40°C; Colletotrichum gloeosporioides [Seo 2016a]
- 6.5 (whole enzyme activity); Colletotrichum gloeosporioides [Seo 2016a]
- 7-10 (broad optimum); Gaeumannomyces graminis [Su 1995]
- 7.5 (assay at); Colletotrichum gloeosporioides [Seo 2016b]

Temperature optimum:
- 37 °C (assay at); Colletotrichum gloeosporioides [Seo 2016b]
- 40 °C (whole enzyme activity); Colletotrichum gloeosporioides [Seo 2016a]

pI:
- 6.1-6.3 (isoelectric focusing); Gaeumannomyces graminis [Su 1995]

pH stability:
- 5-9 (stable); Gaeumannomyces graminis [Brodowsky 1994]

Cloning:
- expressed in Spodoptera frugiperda (Sf21) insect cells with native 8R-dioxygenase and hydroperoxide isomerase activities; Gaeumannomyces graminis [Garscha 2008b]
- expression in Pichia pastoris changes the position and stereospecificity of a hydroperoxide isomerase possibly due to N- or O-linked mannosides in the vicinity of the heme group, whereas the 8(R)-dioxygenase activity is identical with native 7,8-linoleate diol synthase; Gaeumannomyces graminis [Garscha 2008a]
- phylogenetic tree, recombinant expression of wild-type and mutant His-tagged enzymes in Escherichia coli strain ER2566; Colletotrichum gloeosporioides [Seo 2016a]
- recombinant expression of His-tagged enzyme in Escherichia coli strain ER2566; Colletotrichum gloeosporioides [Seo 2016b]

Purification:
- partial; Gaeumannomyces graminis [Su 1995]
- recombinant His-tagged wild-enzyme from Escherichia coli strain ER2566 by nickel affinity chromatography; Colletotrichum gloeosporioides [Seo 2016b]
- recombinant His-tagged wild-type and mutant enzymes 8fold from Escherichia coli strain ER2566 by nickel affinity chromatography; Colletotrichum gloeosporioides [Seo 2016a]

Names used:
- 7,8-diol synthase; Colletotrichum gloeosporioides [Seo 2016a, Seo 2016b]
- 7,8-LDS; Gaeumannomyces graminis, Colletotrichum gloeosporioides [Garscha 2008a, Seo 2016a, Seo 2016b]
- 7,8-LDS (bifunctional enzyme); Gaeumannomyces graminis [Garscha 2008a, Garscha 2008b]
- 7,8-linoleate diol synthase; Colletotrichum gloeosporioides [Seo 2016a, Seo 2016b]
- 7,8-linoleate diol synthase (bifunctional enzyme); Gaeumannomyces graminis [Garscha 2008b]

References:
[Su 1998] Su, C.; Sahlin, M.; Oliw, E.H. A protein radical and ferryl intermediates are generated by linoleate diol synthase, a ferric hemeprotein with dioxygenase and hydroperoxide isomerase activities (1998), J. Biol. Chem., 273, 20744-20751.
[Brodowsky 1992] Brodowsky, I.D.; Hamberg, M.; Oliw, E.H. A linoleic acid (8R)-dioxygenase and hydroperoxide isomerase of the fungus Gaeumannomyces graminis. Biosynthesis of (8R)-Hydroxylinoleic acid and (7S,8S)-dihydroxylinoleic acid from (8R)-Hydroperoxylinoleic acid (1992), J. Biol. Chem., 267, 14738-14745.
[Hörnsten 1999] Hörnsten, L.; Su, C.; Osbourn, A.E.; Garosi, P.; Hellman, U.; Wernstedt, C.; Oliw, E.H. Cloning of linoleate diol synthase reveals homology with prostaglandin H synthase (1999), J. Biol. Chem., 274, 28219-28224.
[Brodowsky 1994] Brodowsky, I.D.; Hamberg, M.; Oliw, E.H. BW A4C and other hydroxamic acids are potent inhibitors of linoleic acid 8R-dioxygenase of the fungus Gaeumannomyces graminis (1994), Eur. J. Pharmacol., 254, 43-47.
[Su 1995] Su, C.; Brodowsky, I.D.; Oliw, E.H. Studies on linoleic acid 8R-dioxygenase and hydroperoxide isomerase of the fungus Gaeumannomyces graminis (1995), Lipids, 30, 43-50.
[Hamberg 1994] Hamberg, M.; Zhang, L.Y.; Brodowsky, I.D.; Oliw, E.H. Sequential oxygenation of linoleic acid in the fungus Gaeumannomyces graminis: Stereochemistry of dioxygenase and hydroperoxide isomerase reactions (1994), Arch. Biochem. Biophys., 309, 77-80.
[Oliw 1999] Oliw, E.H.; Su, C.; Sahlin, M. Catalytic properties of linoleate diol synthase of the fungus Gaeumannomyces graminis: A comparison with PGH synthases (1999), Adv. Exp. Med. Biol., 469, 679-685.
[Garscha 2008a] Garscha, U.; Oliw, E. Pichia expression and mutagenesis of 7,8-linoleate diol synthase change the dioxygenase and hydroperoxide isomerase (2008), Biochem. Biophys. Res. Commun., 373, 579-583.
[Garscha 2008b] Garscha, U.; Oliw, E.H. Critical amino acids for the 8(R)-dioxygenase activity of linoleate diol synthase. A comparison with cyclooxygenases (2008), FEBS Lett., 582, 3547-3551.
[Seo 2016a] Seo, M.J.; Shin, K.C.; An, J.U.; Kang, W.R.; Ko, Y.J.; Oh, D.K. Characterization of a recombinant 7,8-linoleate diol synthase from Glomerella cingulate (2016), Appl. Microbiol. Biotechnol., 100, 3087-3099 .
[Seo 2016b] Seo, M.J.; Kang, W.R.; Shin, K.C.; Oh, D.K. Production of 7,8-dihydroxy unsaturated fatty acids from plant oils by whole recombinant cells expressing 7,8-linoleate diol synthase from Glomerella cingulata (2016), J. Agric. Food Chem., 64, 8555-8562 .